Pathway figure: Nrf2 Activation in Chronic Kidney Disease: Promises and Pitfalls
Paper: Nrf2 Activation in Chronic Kidney Disease: Promises and Pitfalls. Ana Karina Aranda-Rivera, et al. Antioxidants (Basel). 2022 Jun;11(6):1112. PMC9220138, F4
Automatic matches of the figure's words to Homo sapiens gene names (unchecked): CPT2, SLC25A1, ACLY, TFAM, FASN, NF2, CD36

Caption: Nuclear factor erythroid 2-related factor 2 (Nrf2) activation and mitochondria. (A) Nrf2 upregulates fatty-acid catabolism via β-oxidation, a process occurring in the mitochondria by inducing the expression of carnitine palmitoyltransferase 1 (CPT1), the rate-limiting enzyme in this mechanism. In contrast, Nrf2 inhibits acetyl-CoA carboxylase 1 (ACC1) via phosphorylation, preventing lipid biosynthesis. Furthermore, Nrf2 inhibits stearoyl-CoA desaturase. Nrf2 also induces the expression of the enzymes involved in the tricarboxylic-acid (TCA) cycle, upregulating this pathway. Nrf2 participates in mitochondria biogenesis by interacting with the peroxisome proliferator-activated receptor-gamma coactivator 1-alpha (PGC-1α) and nuclear respiratory factor 1 (NRF1), promoting the expression of transcription factor A, mitochondrial (TFAM). Moreover, NRF1 contains at least four binding sites for Nrf2, participating in antioxidant response. (B) Nrf2 overactivation might induce the overexpression of cluster of differentiation 36 (CD36), the principal receptor to fatty-acid uptake, leading to the accumulation of low-density lipoproteins (LDLs) in the cytosol. LDLs are lipids with a major propensity for oxidation, forming oxidized LDLs (oxLDLs), further damaging the mitochondria. Moreover, macrophages engulf oxLDLs, which causes macrophage foam-cell formation. Nrf2 upregulation also induces mitochondrial membrane potential, decreases respiratory capacity, and alters mitochondrial thiol protein groups, leading to the alteration of mitochondrial redox signaling pathways. The figure was created using BioRender.
